KCNQ5: pathway-derived functional interactions
Reactome functional interaction network. Organism: Homo sapiens.

KCNQ5 acts on and is inhibited (-) by [activation, inhibition] PRKG1, PRKG2, TRPC3, TRPC5, TRPV4.
KCNQ5 is functionally linked, without direction, to [same complex] KCNAB1, KCNAB2, KCNAB3.